Cadherin-18 (gene CDH18, UniProt Q13634, HMDBP07510, locus 5p14.3); also called Cadherin-14

Organism: Homo sapiens
Location: Cell membrane; Single-pass type I membrane protein
General function: Involved in calcium ion binding
Specific function: Cadherins are calcium dependent cell adhesion proteins. They preferentially interact with themselves in a homophilic manner in connecting cells; cadherins may thus contribute to the sorting of heterogeneous cell types
Domains: Cadherin (PF00028), Cadherin_C (PF01049)

Associated metabolites:
Calcium

Gene Ontology:
Component: cell part; membrane; plasma membrane
Function: ion binding; cation binding; metal ion binding; binding; calcium ion binding
Process: cellular process; cell adhesion; cell-cell adhesion; homophilic cell adhesion

References:
PMID 14702039, PMID 15489334, PMID 9030594